Pathway figure: Exogenous Fatty Acid Metabolism in Bacteria
Paper: Exogenous Fatty Acid Metabolism in Bacteria. Jiangwei Yao, et al. Biochimie. ;141:30-39. PMC5665373, F4

Caption: Neisseria utilize the PlsX/PlsY pathway for the synthesis of phosphatidic acid. Acyl-ACP is converted into acyl-phosphate by the acyl-ACP:phosphate transacylase PlsX. The G3P acyltransferase PlsY utilizes the acyl-phosphate to acylate G3P in the first acylation step of phosphatidic acid synthesis. The acyltransferase PlsC acylates the resulting lysophosphatidic acid using acyl-ACP in the second step to generate phosphatidic acid. Exogenous fatty acids are introduced into phosphatidic acid synthesis via conversion into acyl-ACP by the acyl-ACP synthetase in Neisseria. The resulting acyl-ACP undergoes the same fate as endogenously synthesized acyl-ACP. Lipopolysaccharides are not essential in Neisseria, and the major acyl chains found in Neisseria are 16:0 and 16:1 fatty acids. However, 16:0 and 16:1 fatty acid complementation cannot bypass the inhibition of endogenous fatty acid synthesis. It is unclear why this is the case.
